Reaction catalysed:
- beta-nicotinamide D-ribonucleotide + H2O = nicotinate beta-D-ribonucleotide + NH4(+)
Rhea reactions: beta-nicotinamide D-ribonucleotide + H2O = nicotinate beta-D-ribonucleotide + NH4(+) (RHEA:12400)

Swiss-Prot proteins (6 in 6 organisms):
- Enterobacter agglomerans (Erwinia herbicola) (Pantoea agglomerans): pncC (P51967)
- Escherichia coli (strain K12): pncC (P0A6G3)
- Escherichia coli O6:H1 (strain CFT073 / ATCC 700928 / UPEC): pncC (P0A6G4)
- Pseudomonas putida (Arthrobacter siderocapsulatus): pncC (P72227)
- Shewanella oneidensis (strain ATCC 700550 / JCM 31522 / CIP 106686 / LMG 19005 / NCIMB 14063 / MR-1): pncC (Q8EK32)
- Shigella flexneri: pncC (Q83JZ0)

This is EC 3.5.1.42, nicotinamide-nucleotide amidase.
Class: Hydrolases (EC 3.-.-.-) > Acting on carbon-nitrogen bonds, other than peptide bonds (EC 3.5.-.-) > In linear amides (EC 3.5.1.-)
Comments:
- Also acts more slowly on beta-nicotinamide D-ribonucleoside.
